Reaction: H+ + NADPH + Acetyl-CoA + 3 Malonyl-CoA <-> H2O + NADP+ + 4 Coenzyme A + 3 CO2 + 6-Methylsalicylate (SABIO-RK)
Pathways: Biosynthesis of enediyne antibiotics; Biosynthesis of secondary metabolites; Metabolic pathways
KEGG Reaction: R07253